Source: MetaCyc pathway diagram

Processes:
1. coenzyme A + pyruvate <=> formate + acetyl-CoA
   catalysed by: Pfl; Pfl (inhibited by D-glyceraldehyde 3-phosphate, DHAP); pyruvate formate lyase activating enzyme [mitochondrion] + pyruvate formate lyase [mitochondrion]; activated 2-ketobutyrate formate-lyase / pyruvate formate-lyase 4; activated pyruvate-formate lyase (inhibited by phosphinate, O2, methacrylate)
2. acetyl-CoA + NADH + H+ <=> NAD+ + acetaldehyde + coenzyme A
   catalysed by: aldehyde dehydrogenase; TodI; MhpF; DmpF; 133318 [chloroplast]; AdhE (needs or is activated by Fe2+, 3-pyridinecarboxaldehyde adenine dinucleotide, NAD+, a thiol) (inhibited by benzaldehyde, guaiacol, ADP-D-ribose, AMP); acetaldehyde dehydrogenase; CmtH; AdhE; EutE
3. H+ + acetaldehyde + NADH <=> NAD+ + ethanol
   catalysed by: UDPGDH; alcohol dehydrogenase I; alcohol dehydrogenase II; FurX; FadH (needs or is activated by Zn2+) (inhibited by EDTA); AdhP (inhibited by 4-methylpyrazole, pyrazole); alcohol dehydrogenase; alcohol dehydrogenase (inhibited by pyrazole); AdhE; 133318 [chloroplast]; Adh; alcohol dehydrogenase V; alcohol dehydrogenase 2 (inhibited by a sulfoxide, 4-methylpyrazole, N-isopropylformamide); alcohol dehydrogenase III; EutG

The pathway described above is: pyruvate fermentation to ethanol I

Identifier: PWY-5480
